Putative uncharacterized protein ACP1 (gene ACP1, UniProt B5MCC7, HMDBP10465, locus 2p25)

Organism: Homo sapiens
Type: enzyme
EC: 3.1.3.48, 3.1.3.2
Location: Cytoplasmic
General function: Involved in protein tyrosine phosphatase activity
Domains: LMWPc (PF01451)

Associated metabolites
Riboflavin; Tartaric acid; 4-Nitrophenol; Phosphate; Flavin mononucleotide; Water

Gene Ontology
Function: phosphoprotein phosphatase activity; protein tyrosine phosphatase activity; hydrolase activity, acting on ester bonds; catalytic activity; hydrolase activity; phosphatase activity; phosphoric ester hydrolase activity
Process: metabolic process; protein amino acid dephosphorylation; phosphorus metabolic process; cellular metabolic process; phosphate metabolic process; dephosphorylation

References
PMID 15815621